A biochemical reaction

Equation
Phenylglyoxylyl-CoA + H2O <=> alpha-Oxo-benzeneacetic acid + CoA

Compounds
- H2O (C00001, H2O)
- CoA (C00010, C21H36N7O16P3S)
- alpha-Oxo-benzeneacetic acid (C02137, C8H6O3)
- Phenylglyoxylyl-CoA (C15524, C29H40N7O18P3S)

Substrate-product pairs
- CoA / Phenylglyoxylyl-CoA (RC00004)
- alpha-Oxo-benzeneacetic acid / Phenylglyoxylyl-CoA (RC01903)

Pathways
- Phenylalanine metabolism (map00360)
- Metabolic pathways (map01100)

This reaction is phenylglyoxylyl-CoA hydrolase.
KEGG reaction R07294

Enzymes
- phenylacetyl-CoA hydrolase (EC 3.1.2.25)

Orthologs
- phenylacetyl-CoA:acceptor oxidoreductase accessory protein (padA, K18360)
- phenylacetyl-CoA:acceptor oxidoreductase (padB, K18361)
- phenylacetyl-CoA:acceptor oxidoreductase 27-kDa subunit (padC, K18362)
- phenylacetyl-CoA:acceptor oxidoreductase 26-kDa subunit (padD, K18363)

Cross-references
- RHEA: 15340
